Reaction: 4-Methoxyphenol (MNXM1099593) + H2O2 (MNXM732620) = 4-Methoxy-2,4-cyclohexadien-1-one (MNXM819736) + 2 H2O (WATER)
Not balanced or not checked.
Compounds:
- 4-Methoxyphenol (MNXM1099593; sabiorkM:26556)
- H2O2 (MNXM732620; chebi:16240), H2O2, charge 0, SMILES [H]OO[H]
- 4-Methoxy-2,4-cyclohexadien-1-one (MNXM819736; sabiorkM:30696), C7H8O2, charge 0, SMILES COC1=CCC(=O)C=C1
- H2O (WATER; mnx:WATER), H2O, charge 0, SMILES [H]O[H]

The same reaction in each source database:
- SABIO-RK: H2O2 + 4-Methoxyphenol = 2 H2O + 4-Methoxy-2,4-cyclohexadien-1-one

Names: versatile peroxidase
EC numbers: 1.11.1.16 (versatile peroxidase)
Source identifiers: SABIO-RK 14806
MetaNetX MNXR172629
